Equation: alpha-D-mannose 1-phosphate = D-mannose 6-phosphate
Left side:
- alpha-D-mannose 1-phosphate [α-D-mannose 1-phosphate(2−)]: CHEBI:58409; formula C6H11O9P, charge -2; SMILES O=P([O-])([O-])O[C@H]1O[C@H](CO)[C@@H](O)[C@H](O)[C@@H]1O
Right side:
- D-mannose 6-phosphate [D-mannopyranose 6-phosphate(2−)]: CHEBI:58735; formula C6H11O9P, charge -2; SMILES O=P([O-])([O-])OC[C@H]1OC(O)[C@@H](O)[C@@H](O)[C@@H]1O
Reaction SMILES (left to right): O=P([O-])([O-])O[C@H]1O[C@H](CO)[C@@H](O)[C@H](O)[C@@H]1O>>O=P([O-])([O-])OC[C@H]1OC(O)[C@@H](O)[C@@H](O)[C@@H]1O
Status: approved, chemically balanced.

Enzymes curated in Swiss-Prot (53 proteins, 48 organisms):
- Arabidopsis thaliana (Mouse-ear cress): PMM (O80840; experimental; PMID:17217471)
- Drosophila melanogaster (Fruit fly): Pmm2 (Q9VTZ6; experimental; PMID:26940433)
- Galdieria sulphuraria (Red alga): PMM (M2VWL5; experimental; PMID:9003801)
- Homo sapiens (Human): PMM2 (O15305; experimental; PMID:16540464); PMM1 (Q92871; experimental; PMID:16540464)
- Leishmania mexicana: pmm (Q95ZD7; physiological direction right-to-left; experimental; PMID:11689705, PMID:16963079)
- Methanocaldococcus jannaschii (strain ATCC 43067 / DSM 2661 / JAL-1 / JCM 10045 / NBRC 100440) (Methanococcus jannaschii): manB (Q57842; physiological direction right-to-left; experimental; PMID:17014089)
- Oryza sativa subsp. japonica (Rice): PMM (Q7XPW5; experimental; PMID:20920368)
- Plasmodium falciparum (isolate 3D7): PF3D7_1017400 (Q8IJM5; experimental; PMID:34973333)
- Pseudomonas aeruginosa (strain ATCC 15692 / DSM 22644 / CIP 104116 / JCM 14847 / LMG 12228 / 1C / PRS 101 / PAO1): algC (P26276; experimental; PMID:8050998)
- Saccharomyces cerevisiae (strain ATCC 204508 / S288c) (Baker's yeast): SEC53 (P07283; physiological direction right-to-left; experimental; PMID:3288631)
- Spinacia oleracea (Spinach): PMM (A0A0K9RL25; experimental; PMID:9003801)
- Thermococcus kodakarensis (strain ATCC BAA-918 / JCM 12380 / KOD1) (Pyrococcus kodakaraensis (strain KOD1)): TK1108 (Q68BJ6; experimental; PMID:15342576)
- Triticum aestivum (Wheat): PMM (Q1W374; experimental; PMID:20920368)
- Azospirillum brasilense: exoC (P45632)
- Babesia bovis: PMM (O43976)
- Bos taurus (Bovine): PMM2 (Q3SZJ9)
- Caenorhabditis elegans: F52B11.2 (Q9XUE6)
- Candida albicans (strain SC5314 / ATCC MYA-2876) (Yeast): PMM1 (P31353; curator inference; PMID:1473182)
- Dendrobium officinale (Orchid): PMM (A0A0U1WZ18; curator inference; PMID:27987037)
- Dictyostelium discoideum (Social amoeba): pmmA (Q54X03); pmmB (Q86B09)
- Encephalitozoon cuniculi (strain GB-M1) (Microsporidian parasite): SEC53 (Q8SVM5)
- Escherichia coli: manB (P37742); manB (P37755)
- Escherichia coli (strain K12): manB (P24175)
- Escherichia coli O157:H7: manB (O85343)
- Glycine max (Soybean) (Glycine hispida): PMM (Q1W376; curator inference; PMID:17217471)
- Haemophilus influenzae (strain ATCC 51907 / DSM 11121 / KW20 / Rd): HI_0740 (Q57290)
- Klebsiella pneumoniae: manB (Q48463)
- Leishmania major: pmm (Q4Q1M7; physiological direction right-to-left; by similarity)
- Macaca fascicularis (Crab-eating macaque) (Cynomolgus monkey): PMM2 (Q60HD6)
- Mus musculus (Mouse): Pmm1 (O35621); Pmm2 (Q9Z2M7)
- Mycoplasmoides genitalium (strain ATCC 33530 / DSM 19775 / NCTC 10195 / G37) (Mycoplasma genitalium): manB (P47299)
- Mycoplasmoides pirum (Mycoplasma pirum): manB (P47723)
- Mycoplasmoides pneumoniae (strain ATCC 29342 / M129 / Subtype 1) (Mycoplasma pneumoniae): manB (P75050)
- Nicotiana benthamiana: PMM (Q1W375; curator inference; PMID:17217471)
- Nicotiana tabacum (Common tobacco): PMM (A0A1S4A695; by similarity)
- Oryza sativa subsp. indica (Rice): PMM (Q259G4; by similarity)
- Pseudomonas aeruginosa (strain UCBPP-PA14): algC (Q02E40; by similarity)
- Pseudomonas putida (strain ATCC 47054 / DSM 6125 / CFBP 8728 / NCIMB 11950 / KT2440): algC (Q88C93)
- Pseudomonas syringae pv. tomato (strain ATCC BAA-871 / DC3000): algC (Q88BD4)
- Salmonella montevideo: manB (Q01411)
- Salmonella muenchen: manB (Q00330)
- Salmonella typhimurium (strain LT2 / SGSC1412 / ATCC 700720): manB (P26341); rfbK (P26405)
- Schizosaccharomyces pombe (strain 972 / ATCC 24843) (Fission yeast): pmm1 (Q9UTJ2)
- Sinorhizobium fredii (strain NBRC 101917 / NGR234): noeK (P55356)
- Solanum lycopersicum (Tomato) (Lycopersicon esculentum): PMM (Q1W377)
- Vibrio cholerae serotype O1 (strain ATCC 39315 / El Tor Inaba N16961): rfbB (Q06951)
- Xanthomonas campestris pv. campestris (strain ATCC 33913 / DSM 3586 / NCPPB 528 / LMG 568 / P 25): xanA (P0C7J2)
- Xanthomonas campestris pv. campestris (strain B100): xanA (B0RVK5)

Literature: PMID:8050998, PMID:9003801, PMID:15342576, PMID:16540464

Enzyme classification: EC 5.4.2.8, phosphomannomutase
Gene Ontology function: GO:0004615 phosphomannomutase activity
Cross-references: Reactome R-HSA-446201.4; EcoCyc PHOSMANMUT-RXN; MetaCyc PHOSMANMUT-RXN; KEGG R01818
Comment: Published in: Phytochemistry 18 (1979) 1147–1150. Phosphomannomutase and phosphoglucomutase in developing Cassia corymbosa seeds. Small, D.M. and Matheson, N.K.
Rhea entry RHEA:11140.
